Cadmium Chloride (part 31 of 32)
Homo sapiens, Comparative Toxicogenomics Database, MeSH D019256

- Melatonin inhibits the reaction [Cadmium Chloride results in increased positive regulation of cell death], in Hep G2 Cells (PMID 25159133)
- neoisoliquiritin inhibits the reaction [Cadmium Chloride results in increased positive regulation of cell death], in Caco-2 Cells (PMID 38401882)
- sirtinol inhibits the reaction [Melatonin inhibits the reaction [Cadmium Chloride results in increased positive regulation of cell death]], in Hep G2 Cells (PMID 25159133)
- Cadmium Chloride results in increased positive regulation of cell-matrix adhesion, in Mammary Glands, Human, Cell Line, Tumor (PMID 28527916)
- N-methyl-3-(1-(4-(piperazin-1-yl)phenyl)-5-(4'-(trifluoromethyl)-(1,1'-biphenyl)-4-yl)-1H-pyrazol-3-yl)propanamide inhibits the reaction [Cadmium Chloride results in increased positive regulation of cell-matrix adhesion], in Mammary Glands, Human, Cell Line, Tumor (PMID 28527916)
- 2-(4-morpholinyl)-8-phenyl-4H-1-benzopyran-4-one inhibits the reaction [Cadmium Chloride results in increased positive regulation of cell migration], in HT29 Cells (PMID 31120230)
- Acetylcysteine inhibits the reaction [Cadmium Chloride results in increased positive regulation of cell migration], in HT29 Cells (PMID 31120230)
- Cadmium Chloride results in increased positive regulation of cell migration, in Mammary Glands, Human, Cell Line, Tumor (PMID 28527916)
- Cadmium Chloride results in increased positive regulation of cell migration, in Prostate, Epithelial Cells, Cell Line, Transformed (PMID 33129824)
- Cadmium Chloride results in increased positive regulation of cell migration, in Breast, Epithelial Cells, Cell Line (PMID 38382870)
- Cadmium Chloride results in increased positive regulation of cell migration, in HT29 Cells (PMID 31120230)
- Celecoxib inhibits the reaction [Cadmium Chloride results in increased positive regulation of cell migration], in HT29 Cells (PMID 31120230)
- PTGS2 protein promotes the reaction [Cadmium Chloride results in increased positive regulation of cell migration], in HT29 Cells (PMID 31120230)
- Cadmium Chloride affects positive regulation of cell population proliferation, in Kidney Tubules, Proximal, Cell Line, Tumor (PMID 24291162)
- Cadmium Chloride results in increased positive regulation of cell population proliferation, in Myeloid Cells, Cell Line, Tumor (PMID 25446860)
- Cadmium Chloride results in increased positive regulation of cell population proliferation, in Keratinocytes, Cell Line, Transformed (PMID 25446860)
- Cadmium Chloride results in increased positive regulation of cell population proliferation, in Uvea, Melanocytes, Cell Line, Tumor (PMID 25448810)
- Cadmium Chloride results in increased positive regulation of cell population proliferation, in Skin, Melanocytes, Cell Line, Tumor (PMID 25448810)
- Cadmium Chloride results in increased positive regulation of cell population proliferation, in Mammary Glands, Human, Cell Line, Tumor (PMID 26385184)
- Cadmium Chloride results in increased positive regulation of cell population proliferation, in Lung, Cell Line, Tumor (PMID 27071941)
- Cadmium Chloride results in increased positive regulation of cell population proliferation, in Prostate, Epithelial Cells, Cells, Cultured (PMID 27510461)
- Cadmium Chloride results in increased positive regulation of cell population proliferation, in Prostate, Epithelial Cells, Cell Line, Transformed (PMID 32512071)
- Cadmium Chloride results in increased positive regulation of cell population proliferation, in Prostate, Cell Line, Tumor (PMID 32512071)
- Cadmium Chloride results in increased positive regulation of cell population proliferation, in Bronchi, Epithelial Cells, Cell Line, Transformed (PMID 34520792)
- CDKN2A inhibits the reaction [Cadmium Chloride results in increased positive regulation of cell population proliferation], in Uvea, Melanocytes, Cell Line, Tumor (PMID 25448810)
- CYBB protein promotes the reaction [Cadmium Chloride results in increased positive regulation of cell population proliferation], in Myeloid Cells, Cell Line, Tumor (PMID 25446860)
- Decitabine inhibits the reaction [Cadmium Chloride results in increased positive regulation of cell population proliferation], in Bronchi, Epithelial Cells, Cell Line, Transformed (PMID 34520792)
- diphenyleneiodonium inhibits the reaction [Cadmium Chloride results in increased positive regulation of cell population proliferation], in Myeloid Cells, Cell Line, Tumor (PMID 25446860)
- diphenyleneiodonium inhibits the reaction [Cadmium Chloride results in increased positive regulation of cell population proliferation], in Keratinocytes, Cell Line, Transformed (PMID 25446860)
- Fulvestrant inhibits the reaction [Cadmium Chloride results in increased positive regulation of cell population proliferation], in Lung, Cell Line, Tumor (PMID 27071941)
- KRAS protein promotes the reaction [Cadmium Chloride results in increased positive regulation of cell population proliferation], in Prostate, Epithelial Cells, Cells, Cultured (PMID 27510461)
- MEG3 mRNA inhibits the reaction [Cadmium Chloride results in increased positive regulation of cell population proliferation], in Bronchi, Epithelial Cells, Cell Line, Transformed (PMID 34520792)
- Acetylcholine inhibits the reaction [[Cadmium Chloride results in increased positive regulation of reactive oxygen species biosynthetic process] inhibits the reaction [Cadmium Chloride results in increased positive regulation of centrosome duplication]], in HCT116 Cells (PMID 38185225)
- Cadmium Chloride results in increased positive regulation of centrosome duplication, in HCT116 Cells (PMID 38185225)
- CCDC85C protein promotes the reaction [Cadmium Chloride results in increased positive regulation of centrosome duplication], in HCT116 Cells (PMID 38185225)
- GCLM protein promotes the reaction [Cadmium Chloride results in increased positive regulation of centrosome duplication], in HCT116 Cells (PMID 38185225)
- PLK4 protein promotes the reaction [Cadmium Chloride results in increased positive regulation of centrosome duplication], in HCT116 Cells (PMID 38185225)
- Cadmium Chloride promotes the reaction [Calcium results in increased positive regulation of cyclic-nucleotide phosphodiesterase activity], in Osteoblasts, Cell Line, Tumor (PMID 27558804)
- Cadmium Chloride results in increased positive regulation of epithelial to mesenchymal transition, in Urothelium, Cell Line (PMID 27224422)
- 2-(2-amino-3-methoxyphenyl)-4H-1-benzopyran-4-one inhibits the reaction [Cadmium Chloride results in increased positive regulation of ERK1 and ERK2 cascade], in Lung, Cell Line, Tumor (PMID 27071941)
- 4-(2-phenyl-5,7-bis(trifluoromethyl)pyrazolo(1,5-a)pyrimidin-3-yl)phenol inhibits the reaction [Cadmium Chloride results in increased positive regulation of ERK1 and ERK2 cascade], in Lung, Cell Line, Tumor (PMID 27071941)
- 4-(6-bromo-1,3-benzodioxol-5-yl)-3a,4,5,9b-3H-cyclopenta(c)quinoline inhibits the reaction [Cadmium Chloride results in increased positive regulation of ERK1 and ERK2 cascade], in Lung, Cell Line, Tumor (PMID 27071941)
- AG 1879 inhibits the reaction [Cadmium Chloride results in increased positive regulation of ERK1 and ERK2 cascade], in Lung, Cell Line, Tumor (PMID 27071941)
- Cadmium Chloride results in increased positive regulation of ERK1 and ERK2 cascade, in Lung, Cell Line, Tumor (PMID 27071941)
- Cadmium Chloride results in increased positive regulation of ERK1 and ERK2 cascade, in Osteoblasts, Cell Line, Tumor (PMID 27558804)
- Cadmium Chloride results in increased positive regulation of ERK1 and ERK2 cascade, in Mammary Glands, Human, Cell Line, Tumor (PMID 28527916)
- Cadmium Chloride results in increased positive regulation of ERK1 and ERK2 cascade, in Prostate, Epithelial Cells, Cell Line, Transformed (PMID 32512071)
- CGS 9343B inhibits the reaction [Cadmium Chloride results in increased positive regulation of ERK1 and ERK2 cascade], in Osteoblasts, Cell Line, Tumor (PMID 27558804)
- Fulvestrant inhibits the reaction [Cadmium Chloride results in increased positive regulation of ERK1 and ERK2 cascade], in Lung, Cell Line, Tumor (PMID 27071941)
- Pertussis Toxin inhibits the reaction [Cadmium Chloride results in increased positive regulation of ERK1 and ERK2 cascade], in Lung, Cell Line, Tumor (PMID 27071941)
- RTKI cpd inhibits the reaction [Cadmium Chloride results in increased positive regulation of ERK1 and ERK2 cascade], in Lung, Cell Line, Tumor (PMID 27071941)
- STO 609 promotes the reaction [Cadmium Chloride results in increased positive regulation of ERK1 and ERK2 cascade], in Osteoblasts, Cell Line, Tumor (PMID 27558804)
- Cadmium Chloride affects positive regulation of extrinsic apoptotic signaling pathway, in Kidney Tubules, Proximal, Cell Line (PMID 24291162)
- Cadmium Chloride inhibits the reaction [Dexamethasone results in increased positive regulation of glucocorticoid receptor signaling pathway], in Liver, Cell Line, Tumor (PMID 2298732)
- Cadmium Chloride results in increased positive regulation of I-kappaB kinase/NF-kappaB signaling, in Human Umbilical Vein Endothelial Cells (PMID 39778856)
- Cadmium Chloride results in increased positive regulation of integrin-mediated signaling pathway, in Mammary Glands, Human, Cell Line, Tumor (PMID 28527916)
- Cadmium Chloride affects positive regulation of intrinsic apoptotic signaling pathway, in Kidney Tubules, Proximal, Cell Line, Tumor (PMID 24291162)
- Cadmium Chloride results in increased positive regulation of JNK cascade, in Kidney, Cells, Cultured (PMID 24419708)
- Cadmium Chloride results in increased positive regulation of JNK cascade, in MCF-7 Cells (PMID 27634459)
- Cadmium Chloride results in increased positive regulation of JNK cascade, in HCT116 Cells (PMID 27634459)
- Cadmium Chloride results in increased positive regulation of JNK cascade, in Prostate, Cell Line, Tumor (PMID 27634459)
- Cadmium Chloride results in decreased positive regulation of mitochondrial membrane potential, in Hep G2 Cells (PMID 28422390)
- naringin inhibits the reaction [Cadmium Chloride results in decreased positive regulation of mitochondrial membrane potential], in Hep G2 Cells (PMID 28422390)
- Cadmium Chloride results in increased positive regulation of mitotic cell cycle, in Mammary Glands, Human, Cell Line, Tumor (PMID 26385184)
- Cadmium Chloride results in increased positive regulation of mitotic cell cycle, in Prostate, Epithelial Cells, Cell Line, Transformed (PMID 32512071)
- Cadmium Chloride results in increased positive regulation of mitotic cell cycle, in Bronchi, Epithelial Cells, Cell Line, Transformed (PMID 34520792)
- MEG3 mRNA inhibits the reaction [Cadmium Chloride results in increased positive regulation of mitotic cell cycle], in Bronchi, Epithelial Cells, Cell Line, Transformed (PMID 34520792)
- RTKI cpd inhibits the reaction [Cadmium Chloride results in increased positive regulation of mitotic cell cycle], in Mammary Glands, Human, Cell Line, Tumor (PMID 26385184)
- Cadmium Chloride results in increased positive regulation of NAD(P)H oxidase activity, in Myeloid Cells, Cell Line, Tumor (PMID 25446860)
- Cadmium Chloride results in increased positive regulation of NAD(P)H oxidase activity, in Keratinocytes, Cell Line, Transformed (PMID 25446860)
- CYBB protein promotes the reaction [Cadmium Chloride results in increased positive regulation of NAD(P)H oxidase activity], in Myeloid Cells, Cell Line, Tumor (PMID 25446860)
- diphenyleneiodonium inhibits the reaction [Cadmium Chloride results in increased positive regulation of NAD(P)H oxidase activity], in Myeloid Cells, Cell Line, Tumor (PMID 25446860)
- diphenyleneiodonium inhibits the reaction [Cadmium Chloride results in increased positive regulation of NAD(P)H oxidase activity], in Keratinocytes, Cell Line, Transformed (PMID 25446860)
- NOX4 promotes the reaction [Cadmium Chloride results in increased positive regulation of NAD(P)H oxidase activity], in Keratinocytes, Cell Line, Transformed (PMID 25446860)
- [Cadmium Chloride results in increased expression of AGT protein] promotes the reaction [TNF protein results in increased positive regulation of necroptotic process], in Lung, Epithelial Cells, Cell Line (PMID 35844137)
- Cadmium Chloride results in increased positive regulation of necroptotic process, in Lung, Epithelial Cells, Cell Line (PMID 35844137)
- Captopril inhibits the reaction [Cadmium Chloride results in increased positive regulation of necroptotic process], in Lung, Epithelial Cells, Cell Line (PMID 35844137)
- Melatonin inhibits the reaction [Cadmium Chloride results in increased positive regulation of necroptotic process], in Lung, Epithelial Cells, Cell Line (PMID 35844137)
- Acetylcysteine inhibits the reaction [Cadmium Chloride results in increased positive regulation of NF-kappaB transcription factor activity], in Kidney Tubules, Proximal, Epithelial Cells, Cell Line, Transformed (PMID 35122928)
- Cadmium Chloride results in increased positive regulation of NF-kappaB transcription factor activity, in Kidney Tubules, Proximal, Epithelial Cells, Cell Line, Transformed (PMID 35122928)
- KT 5823 inhibits the reaction [Cadmium Chloride results in increased positive regulation of NF-kappaB transcription factor activity], in Kidney Tubules, Proximal, Epithelial Cells, Cell Line, Transformed (PMID 35122928)
- tin protoporphyrin IX inhibits the reaction [Cadmium Chloride results in increased positive regulation of NF-kappaB transcription factor activity], in Kidney Tubules, Proximal, Epithelial Cells, Cell Line, Transformed (PMID 35122928)
- Acetylcysteine inhibits the reaction [[Cadmium Chloride co-treated with Lipopolysaccharides] results in increased positive regulation of NLRP3 inflammasome complex assembly], in Human Umbilical Vein Endothelial Cells (PMID 26809137)
- [Cadmium Chloride co-treated with Lipopolysaccharides] results in increased positive regulation of NLRP3 inflammasome complex assembly, in Human Umbilical Vein Endothelial Cells, Mitochondria (PMID 26809137)
- Cadmium Chloride results in increased positive regulation of NLRP3 inflammasome complex assembly, in Endothelium, Lymphatic (PMID 35650140)
- MitoTEMPO inhibits the reaction [[Cadmium Chloride co-treated with Lipopolysaccharides] results in increased positive regulation of NLRP3 inflammasome complex assembly], in Human Umbilical Vein Endothelial Cells (PMID 26809137)
- Acetylcysteine inhibits the reaction [Cadmium Chloride results in increased positive regulation of organelle assembly], in Caco-2 Cells, Lysosomes (PMID 34580807)
- bafilomycin A1 inhibits the reaction [Cadmium Chloride results in increased positive regulation of organelle assembly], in Caco-2 Cells, Lysosomes (PMID 34580807)
- Cadmium Chloride results in increased positive regulation of organelle assembly, in Caco-2 Cells, Lysosomes (PMID 34580807)
- U 0126 inhibits the reaction [Cadmium Chloride results in increased positive regulation of organelle assembly], in Caco-2 Cells, Lysosomes (PMID 34580807)
- Cadmium Chloride results in increased positive regulation of oxidative stress-induced intrinsic apoptotic signaling pathway, in Hep G2 Cells (PMID 28422390)
- naringin inhibits the reaction [Cadmium Chloride results in increased positive regulation of oxidative stress-induced intrinsic apoptotic signaling pathway], in Hep G2 Cells (PMID 28422390)
- Acetylcysteine inhibits the reaction [Cadmium Chloride results in increased positive regulation of p38MAPK cascade], in Kidney Tubules, Proximal, Epithelial Cells, Cell Line, Transformed (PMID 35122928)
- Cadmium Chloride results in increased positive regulation of p38MAPK cascade, in MCF-7 Cells (PMID 27634459)
- Cadmium Chloride results in increased positive regulation of p38MAPK cascade, in HCT116 Cells (PMID 27634459)
- Cadmium Chloride results in increased positive regulation of p38MAPK cascade, in Prostate, Cell Line, Tumor (PMID 27634459)
- Cadmium Chloride results in increased positive regulation of p38MAPK cascade, in Kidney Tubules, Proximal, Epithelial Cells, Cell Line, Transformed (PMID 35122928)
- Cadmium Chloride results in increased positive regulation of p38MAPK cascade, in Human Umbilical Vein Endothelial Cells (PMID 39778856)
- KT 5823 inhibits the reaction [Cadmium Chloride results in increased positive regulation of p38MAPK cascade], in Kidney Tubules, Proximal, Epithelial Cells, Cell Line, Transformed (PMID 35122928)
- tin protoporphyrin IX inhibits the reaction [Cadmium Chloride results in increased positive regulation of p38MAPK cascade], in Kidney Tubules, Proximal, Epithelial Cells, Cell Line, Transformed (PMID 35122928)
- Cadmium Chloride results in increased positive regulation of peptidyl-serine phosphorylation of STAT protein, in Kidney Tubules, Proximal, Epithelial Cells, Cell Line (PMID 33813002)
- [Cadmium Chloride results in increased positive regulation of peptidyl-serine phosphorylation of STAT protein] which results in increased phosphorylation of and results in decreased activity of STAT3 protein, in Kidney Tubules, Proximal, Epithelial Cells, Cell Line (PMID 33813002)
- KIRA6 inhibits the reaction [Cadmium Chloride results in increased positive regulation of peptidyl-serine phosphorylation of STAT protein], in Kidney Tubules, Proximal, Epithelial Cells, Cell Line (PMID 33813002)
- KIRA6 inhibits the reaction [[Cadmium Chloride results in increased positive regulation of peptidyl-serine phosphorylation of STAT protein] which results in increased phosphorylation of and results in decreased activity of STAT3 protein], in Kidney Tubules, Proximal, Epithelial Cells, Cell Line (PMID 33813002)
- Cadmium Chloride results in increased positive regulation of prostaglandin biosynthetic process, in HT29 Cells (PMID 31120230)
- [[[Cadmium Chloride results in increased positive regulation of reactive oxygen species biosynthetic process] which results in increased activity of MAPK14 protein] which results in increased expression of PTGS2 protein] which results in increased positive regulation of prostaglandin biosynthetic process, in HT29 Cells (PMID 31120230)
- Cadmium Chloride results in increased positive regulation of protein import into nucleus, in Colon, Cell Line, Tumor (PMID 28229933)
- Cadmium Chloride results in increased positive regulation of protein import into nucleus, in Keratinocytes, Cell Line, Transformed (PMID 28229933)
- [Cadmium Chloride results in increased positive regulation of protein import into nucleus] which affects the localization of NFE2L2 protein, in Colon, Cell Line, Tumor (PMID 28229933)
- [Cadmium Chloride results in increased positive regulation of protein import into nucleus] which affects the localization of NFE2L2 protein, in Keratinocytes, Cell Line, Transformed (PMID 28229933)
- Cadmium Chloride results in increased positive regulation of protein kinase B signaling, in Kidney Tubules, Proximal, Cell Line (PMID 29444456)
- MK 2206 inhibits the reaction [Cadmium Chloride results in increased positive regulation of protein kinase B signaling], in Kidney Tubules, Proximal, Cell Line (PMID 29444456)
- Cadmium Chloride results in increased positive regulation of protein localization to nucleus, in Kidney Tubules, Proximal, Epithelial Cells, Cell Line, Transformed (PMID 35122928)
- [Cadmium Chloride results in increased positive regulation of protein localization to nucleus] which affects the localization of NFE2L2 protein, in Kidney Tubules, Proximal, Epithelial Cells, Cell Line, Transformed (PMID 35122928)
- Cadmium Chloride results in increased positive regulation of pyroptosis, in Endothelium, Lymphatic (PMID 35650140)
- NLRP3 protein promotes the reaction [Cadmium Chloride results in increased positive regulation of pyroptosis], in Endothelium, Lymphatic (PMID 35650140)
- Acetylcholine inhibits the reaction [Cadmium Chloride results in increased positive regulation of reactive oxygen species biosynthetic process], in HCT116 Cells (PMID 38185225)
- Acetylcholine inhibits the reaction [[Cadmium Chloride results in increased positive regulation of reactive oxygen species biosynthetic process] inhibits the reaction [Cadmium Chloride results in increased expression of CCDC85C protein]], in HCT116 Cells (PMID 38185225)
- Acetylcholine inhibits the reaction [[Cadmium Chloride results in increased positive regulation of reactive oxygen species biosynthetic process] inhibits the reaction [Cadmium Chloride results in increased expression of GCLM protein]], in HCT116 Cells (PMID 38185225)
- Acetylcholine inhibits the reaction [[Cadmium Chloride results in increased positive regulation of reactive oxygen species biosynthetic process] inhibits the reaction [Cadmium Chloride results in increased expression of PLK4 protein]], in HCT116 Cells (PMID 38185225)
- Acetylcysteine inhibits the reaction [[Cadmium Chloride co-treated with sodium arsenite] results in increased positive regulation of reactive oxygen species biosynthetic process], in Trophoblasts, Cell Line, Tumor (PMID 29408318)
- Acetylcysteine inhibits the reaction [Cadmium Chloride results in increased positive regulation of reactive oxygen species biosynthetic process], in HT29 Cells (PMID 31120230)
- [Acetylcysteine inhibits the reaction [Cadmium Chloride results in increased positive regulation of reactive oxygen species biosynthetic process]] inhibits the reaction [Cadmium Chloride results in increased phosphorylation of AKT1 protein], in HT29 Cells (PMID 31120230)
- [Acetylcysteine inhibits the reaction [Cadmium Chloride results in increased positive regulation of reactive oxygen species biosynthetic process]] inhibits the reaction [Cadmium Chloride results in increased phosphorylation of AKT2 protein], in HT29 Cells (PMID 31120230)
- [Acetylcysteine inhibits the reaction [Cadmium Chloride results in increased positive regulation of reactive oxygen species biosynthetic process]] inhibits the reaction [Cadmium Chloride results in increased phosphorylation of AKT3 protein], in HT29 Cells (PMID 31120230)
- [Cadmium Chloride co-treated with Lipopolysaccharides] results in increased positive regulation of reactive oxygen species biosynthetic process, in Human Umbilical Vein Endothelial Cells, Mitochondria (PMID 26809137)
- [Cadmium Chloride co-treated with sodium arsenite] results in increased positive regulation of reactive oxygen species biosynthetic process, in Trophoblasts, Cell Line, Tumor (PMID 29408318)
- Cadmium Chloride results in increased positive regulation of reactive oxygen species biosynthetic process, in Hep G2 Cells (PMID 26365678, 28422390)
- Cadmium Chloride results in increased positive regulation of reactive oxygen species biosynthetic process, in Kidney Tubules, Proximal, Cell Line (PMID 29444456)
- Cadmium Chloride results in increased positive regulation of reactive oxygen species biosynthetic process, in Endothelium, Lymphatic (PMID 35650140)
- Cadmium Chloride results in increased positive regulation of reactive oxygen species biosynthetic process, in Kidney Tubules, Proximal, Epithelial Cells, Cell Line, Transformed (PMID 35122928)
- Cadmium Chloride results in increased positive regulation of reactive oxygen species biosynthetic process, in HCT116 Cells (PMID 38185225)
- Cadmium Chloride results in increased positive regulation of reactive oxygen species biosynthetic process, in Human Umbilical Vein Endothelial Cells (PMID 39778856)
- Cadmium Chloride results in increased positive regulation of reactive oxygen species biosynthetic process, in HT29 Cells (PMID 31120230)
- [Cadmium Chloride results in increased positive regulation of reactive oxygen species biosynthetic process] which results in increased abundance of Hydrogen Peroxide, in Kidney Tubules, Proximal, Epithelial Cells, Cell Line, Transformed (PMID 35122928)
- [Cadmium Chloride results in increased positive regulation of reactive oxygen species biosynthetic process] which results in increased activity of MAPK14 protein, in HT29 Cells (PMID 31120230)
- [[Cadmium Chloride results in increased positive regulation of reactive oxygen species biosynthetic process] which results in increased activity of MAPK14 protein] which results in increased expression of PTGS2 protein, in HT29 Cells (PMID 31120230)
- naringin inhibits the reaction [Cadmium Chloride results in increased positive regulation of reactive oxygen species biosynthetic process], in Hep G2 Cells (PMID 28422390)
- Thioctic Acid inhibits the reaction [Cadmium Chloride results in increased positive regulation of reactive oxygen species biosynthetic process], in Hep G2 Cells (PMID 26365678)
- tin protoporphyrin IX inhibits the reaction [Cadmium Chloride results in increased positive regulation of reactive oxygen species biosynthetic process], in Kidney Tubules, Proximal, Epithelial Cells, Cell Line, Transformed (PMID 35122928)
- tin protoporphyrin IX inhibits the reaction [[Cadmium Chloride results in increased positive regulation of reactive oxygen species biosynthetic process] which results in increased abundance of Hydrogen Peroxide], in Kidney Tubules, Proximal, Epithelial Cells, Cell Line, Transformed (PMID 35122928)
- Cadmium Chloride affects positive regulation of reactive oxygen species metabolic process, in Kidney Tubules, Proximal, Cell Line, Tumor (PMID 24291162)
- Cadmium Chloride results in increased positive regulation of response to endoplasmic reticulum stress, in Kidney Tubules, Proximal, Cell Line (PMID 29444456)
- Cadmium Chloride results in decreased positive regulation of voltage-gated chloride channel activity, in Neuroglia, Cell Line, Tumor (PMID 12843258)
- [Cadmium Chloride results in decreased positive regulation of voltage-gated chloride channel activity] which results in increased import of Chlorides, in Neuroglia, Cell Line, Tumor (PMID 12843258)
- Cadmium Chloride results in increased positive regulation of wound healing, in HT29 Cells (PMID 31120230)
- Cadmium Chloride affects protein kinase B signaling, in Kidney Tubules, Epithelial Cells, Cell Line, Transformed (PMID 23673518)
- Wortmannin inhibits the reaction [Cadmium Chloride affects protein kinase B signaling], in Kidney Tubules, Epithelial Cells, Cell Line, Transformed (PMID 23673518)
- 3-methyladenine inhibits the reaction [[Cadmium Chloride results in increased abundance of Cadmium] which results in increased protein lipidation], in A549 Cells (PMID 34481905, 36336208)
- 3-methyladenine inhibits the reaction [[Cadmium Chloride results in increased abundance of Cadmium] which results in increased protein lipidation], in Embryo, Mammalian, Lung, Fibroblasts, Cell Line (PMID 34481905, 36336208)
- 4-phenylbutyric acid inhibits the reaction [Cadmium Chloride results in increased protein lipidation], in Kidney Tubules, Proximal, Epithelial Cells, Cell Line (PMID 33127495)
- ATG5 protein affects the reaction [[Cadmium Chloride results in increased abundance of Cadmium] which results in increased protein lipidation], in A549 Cells (PMID 36336208)
- ATG5 protein affects the reaction [[Cadmium Chloride results in increased abundance of Cadmium] which results in increased protein lipidation], in Embryo, Mammalian, Lung, Fibroblasts, Cell Line (PMID 36336208)
- BECN1 protein affects the reaction [Cadmium Chloride results in increased protein lipidation], in Kidney Tubules, Proximal, Epithelial Cells, Cell Line (PMID 33127495)
- BNIP3L protein affects the reaction [[Cadmium Chloride results in increased abundance of Cadmium] which results in increased protein lipidation], in HeLa Cells (PMID 32142837)
- [Cadmium Chloride results in increased abundance of Cadmium] which results in increased protein lipidation, in Fibroblasts, Cell Line, Transformed (PMID 32142837)
- [Cadmium Chloride results in increased abundance of Cadmium] which results in increased protein lipidation, in HeLa Cells (PMID 32142837)
- [Cadmium Chloride results in increased abundance of Cadmium] which results in increased protein lipidation, in A549 Cells (PMID 34481905, 36336208)
- [Cadmium Chloride results in increased abundance of Cadmium] which results in increased protein lipidation, in Embryo, Mammalian, Lung, Fibroblasts, Cell Line (PMID 34481905, 36336208)
- Cadmium Chloride results in increased protein lipidation, in Kidney Tubules, Proximal, Epithelial Cells, Cell Line (PMID 33127495)
- Carbonyl Cyanide m-Chlorophenyl Hydrazone inhibits the reaction [[Cadmium Chloride results in increased abundance of Cadmium] which results in increased protein lipidation], in A549 Cells (PMID 34481905)
- FOXO3 protein affects the reaction [Cadmium Chloride results in increased protein lipidation], in Kidney Tubules, Proximal, Epithelial Cells, Cell Line (PMID 33127495)
- salubrinal inhibits the reaction [Cadmium Chloride results in increased protein lipidation], in Kidney Tubules, Proximal, Epithelial Cells, Cell Line (PMID 33127495)
- Acetylcysteine inhibits the reaction [Cadmium Chloride results in increased protein lipidation involved in autophagosome assembly], in Caco-2 Cells (PMID 34580807)
- Cadmium Chloride promotes the reaction [Buthionine Sulfoximine results in increased protein lipidation involved in autophagosome assembly], in Caco-2 Cells (PMID 34580807)
- Cadmium Chloride results in increased protein lipidation involved in autophagosome assembly, in Caco-2 Cells (PMID 34580807)
